CFAP210 (Homo sapiens): relations recorded in Comparative Toxicogenomics Database
Gene-to-gene relations here were derived automatically, often by joining two papers through a shared chemical. They need not mean that one gene acts on the other.

CFAP210 has its expression controlled by NOG [PMID 27188386].
CFAP210 is affected by 2-palmitoylglycerol [PMID 37199045]; 4,4'-sulfonyldiphenol [PMID 30616060, 31601247]; Cuprizon [PMID 34122009]; S-(1,2-dichlorovinyl)-L-cysteine [PMID 35811015]; aflatoxin B1 [PMID 27153756]; bisphenol A [PMID 31601247]; clozapine [PMID 34122009]; dorsomorphin [PMID 27188386]; folic acid [PMID 21867686]; lipopolysaccharide [PMID 35811015]; methyl methanesulfonate [PMID 23649840]; methylmercury chloride [PMID 28001369]; phenylmercury acetate [PMID 26272509, 27188386]; trichostatin A [PMID 28542535]; valproic acid [PMID 24383497].